Organisms with evidence: Arabidopsis thaliana, Hordeum vulgare, Vigna aconitifolia
Source: PlantCyc 17.0

Steps:
1. L-ornithine + 2-oxoglutarate <=> L-glutamate + L-glutamate 5-semialdehyde (EC 2.6.1.13)
   no enzyme is linked to this step in the database
2. L-glutamate 5-semialdehyde <=> H+ + H2O + (S)-1-pyrroline-5-carboxylate (spontaneous)
3. (S)-1-pyrroline-5-carboxylate + NAD(P)H + 2 H+ => L-proline + NAD(P)+ (EC 1.5.1.2)
   enzyme: pyrroline-5-carboxylate reductase [Arabidopsis thaliana], encoded by P5C1 (AT5G14800); evidence: PMID 8022935. Note: The Arabidopsis P5C1 gene was expressed in an E. coli Pro auxotroph, ATCC No. 33475, that lacks a functional P5C reductase. It was shown to complement this strain and therefore encodes a functional pyrroline-5-carboxylate (P5C) reductase.
   enzyme: pyrroline-5-carboxylate reductase [Hordeum vulgare], gene not recorded; evidence: PMID 8022935. Note: The native barley protein is a homopolymer composed of 12 to 16 subunits depends on the buffer environment used in assay. The expression of the Arabidopsis P5CR homolog in E.coli was shown to complement the ProC (P5CR) mutant.

Genes (1): P5C1

The pathway described above is: L-proline biosynthesis III (from L-ornithine)

Identifier: PWY-3341
Pathway class: L-proline Biosynthesis
Expected taxonomic range: Viridiplantae
References: PMID 8022935, 1384052, 9576796, 8103048, 15032841, 12602867, 14742440, 9351242

Summary:
In addition to be a major constituent of proteins, proline also acts as an osmotic protectant in bacteria, plants and animals that are under osmotic stress. In Arabidopsis, proline can account for up to 20% of the free amino acid pool after salt stress[PMID 8022935]. There are two alternative routes in proline biosynthesis in higher plants: the ornithine and the glutamate pathways. It is also known that, as in plants, both ornithine and glutamate are precursors of proline biosynthesis in microorganisms and mammals. The plant glutamate pathway differs from that in bacteria and human. In bacteria and human, the conversion of glutamate to glutamate-5-semialdehyde (GSA) is catalyzed by two enzymes via two consecutive reactions, whereas, in higher plants the conversion is catalyzed by a bi-functional enzyme in a single reaction[PMID 1384052]. Many research activities have been devoted to understand the relative contributions of the two alternative pathways to the increased proline accumulations under stress. Measurement of free proline content and gene expression and enzyme activity levels from salt-stress treated plants[PMID 9576796] showed that in young Arabidopsis plants, both the ornithine and the glutamate pathways contribute to the increase of proline level during osmotic stress, whereas, in adult plants, only the glutamate pathway plays an important role in proline accumulation. The decreased ornithine aminotransferase (OAT) and increased pyrroline-5-carboxylate synthetase (P5CS) transcripts level in salt-stressed month bean plants suggested that the glutamate pathway is the major contributor in proline accumulation upon osmotic stress[PMID 8103048]. The same study also found that the glutamate pathway is upregulated under nitrogen limitation, whereas, the ornithine pathway is prominent under high nitrogen input. Studies of transcripts level of P5CS and OAT and their correlations with the free proline content in Medicago, however, suggested that both the ornithine and the glutamate pathways contribute to the osmotic stress-induced proline accumulation[PMID 15032841]. Abscisic acid (ABA) and salt stress stimulate proline biosynthesis in plants[PMID 12602867]. On the other hand, phospholipase D (PLD) was shown a negative regulator of proline biosynthesis in Arabidopsis thaliana[PMID 14742440]. The first reaction catalyzed by P5CS is the rate-limiting step. P5CS is primarily regulated at the transcriptional level[PMID 9351242].
